Ortholog: U11/U12 small nuclear ribonucleoprotein 20 kDa protein
KEGG ortholog K13152
Symbol: ZMAT5

[Functional classification]
* KEGG Orthology (KO) > Brite Hierarchies > Protein families: genetic information processing > Spliceosome
* Spliceosome > Other splicing related proteins > Minor spliceosome components > Minor spliceosome specific factors

[Genes in model organisms]
* Homo sapiens (human): ZMAT5
* Mus musculus (house mouse): Zmat5
* Drosophila melanogaster (fruit fly): CG31922
* Arabidopsis thaliana (thale cress): AT5G26749
* Rattus norvegicus (rat): Zmat5
* Danio rerio (zebrafish): zmat5
* Oryza sativa japonica (Japanese rice): OsC3H3

[References]
* Will CL et al. The human 18S U11/U12 snRNP contains a set of novel proteins not found in the U2-dependent spliceosome. RNA 10:929-41 (2004) doi:10.1261/rna.7320604
